Ferroptotic cascade is regulated by iron metabolism, lipid peroxidation and cellular antioxidant systems
Ferroptosis in Haematological Malignancies: From Regulatory Networks to Novel Therapeutic Opportunities. Maryam Shayanmanesh, et al. J Cell Mol Med. 2025 Sep;29(17). PMC12425821, F2

The ferroptotic cascade is regulated by iron metabolism, lipid peroxidation and cellular antioxidant systems. The accumulation of free iron initiates ferroptosis, with iron uptake primarily occurring via endocytosis of the Tf‐Fe3+/TfR1 complex. Internalised Fe3+ is reduced to Fe2+ by STEAP3 and transported into the cytosol by DMT1, forming the LIP. The LIP is highly active in the cytoplasm and contributes to cellular and lipid ROS generation, triggering ferroptosis. Iron homeostasis is maintained through ferritin (FTH) storage, utilisation as an enzyme cofactor and export via ferroportin. The autophagic degradation of FTH, referred to as ferritinophagy, is mediated by NCOA4, a cargo receptor that binds to the heavy chain of FTH, enabling delivery to the early autophagosome and release of iron into the cytoplasm. Another way to increase LIP is to release iron from heme. Phospholipids AA or AdA are crucial components of the cell membrane and are subject to esterification by the enzymes ACSL4 and LPCAT, resulting in the formation of PE‐AA/AdA. Subsequently, these compounds are further oxidised by LOXs to generate phospholipid hydroperoxides PE/PC‐AA/AdA‐OOH. Additionally, lipid peroxidation is also accelerated by iron‐dependent Fenton reactions, generating toxic lipid radicals. The intracellular antioxidant system neutralises lipid peroxides and their degradation products through GSH‐based redox reactions. The Xc− antiporter (composed of SLC7A11 and SLC3A2 subunits) imports cystine while exporting glutamate. Intracellularly, cystine is reduced to cysteine, which combines with glutamate and glycine via GCL and GSS to produce GSH. GPX4, a key redox enzyme utilising GSH, reduces reactive lipid peroxides to alcohols. Additionally, CoQ10, a mevalonate pathway product reduced by FSP1, functions as a complementary radical‐trapping antioxidant, further mitigating ferroptosis

Candidate Homo sapiens genes, from OCR of the figure and alias matching: CYBRD1, SLC11A2, SLC39A8, SLC39A14, SLC46A1, SLC48A1, ADA, FLVCR2, SLC7A11, SLC3A2, ACSL4, TXNRD1, STEAP3, LPCAT3, GSS, NCOA4, GPX4
